Caption: Free-energy changes (ΔG) associated with the conversion of F1,6BP to build up a H+ gradient in tonoplast vesicles or with conversion to pyruvate by the glycolytic pathway. After Glc or Fru phosphorylation, the F1,6BP formed can be diverted to PPisynthesis by PPi-PFP (ΔG1), and the PPi is hydrolyzed by H+-PPase to build up a proton gradient of 2 units of pH in the tonoplast vesicles (ΔG2). Alternatively, the F1,6BP is converted into triose-P by aldolase (ΔG3). The triose-P is converted by glycolytic enzymes to pyruvate (ΔG4). ΔG1 and ΔG2 were calculated as shown in (condition A) using concentrations in the plant cell cytosol. The ΔG3 and ΔG4 were calculated from glycolytic reactions described by Kubota and Ashihara ().
Paper: Proton Transport in Maize Tonoplasts Supported by Fructose-1,6-Bisphosphate Cleavage. Pyrophosphate-Dependent Phosphofructokinase as a Pyrophosphate-Regenerating System. Anelise Costa dos Santos, et al. Plant Physiol. 2003 Oct;133(2):885-892. PMC219061, F5
Pathway figure: Free-energy changes (ΔG) associated with the conversion of F1,6BP to build up a H+ gradient in tonoplast vesicles or with conversion to pyruvate by the glycolytic pathway
